MNXR188507: Exchange reaction for nifedipine in intestinal lumen

Reaction: nifedipine [side 1] = nifedipine [side 2]
Mass and charge balanced. Transport between compartments.

The same reaction in each source database:
- BiGG EX_nfd_e (Exchange reaction for nifedipine in intestinal lumen): Nifedipine [model boundary] = Nifedipine [extracellular]
- BiGG EX_nifedipine_e (Nifedipine exchange): Nifedipine c [model boundary] = Nifedipine c [extracellular]
- BiGG NFDtd (Uptake of nifedipine into enterocytes): Nifedipine [cytosol] = Nifedipine [extracellular]
- BiGG NIFEDIPINEte (Xenobiotic transport): Nifedipine c [cytosol] = Nifedipine c [extracellular]
- VMH NFDtd: Nifedipine [extracellular] => Nifedipine [cytosol]
- VMH NIFEDIPINEte: nifedipine [extracellular] => nifedipine [cytosol]
